(+)-vernolate (cpd30764) in ModelSEED biochemistry

formula C18H31O3, charge -1, mass 295.441; SMILES CCCCC[C@H]1O[C@H]1C/C=C\CCCCCCCC(=O)[O-]; InChIKey CCPPLLJZDQAOHD-GJGKEFFFSA-M

Synonyms: (+)-vernolic acid; (12S,13R)-vernolate; (9Z)-(12S,13R)-12,13-epoxyoctadecenoate; (9Z)-(12S,13R)-12,13-epoxyoctadecenoic acid(9Z)-(12S,13R)-12,13-epoxyoctadecenoic acid

MetaCyc CPD-14396

Formed in:
- NADPH + O2 + H+ + Linoleate => H2O + NADP + (+)-vernolate (rxn37801, EC 1.14.13.-)
- NADH + O2 + H+ + Linoleate => H2O + NAD + (+)-vernolate (rxn37802, EC 1.14.13.-)